# Capillary malformation-arteriovenous malformation
KEGG disease H02043
Category: Congenital malformation

Capillary malformation-arteriovenous malformation (CMAVM) is an autosomal dominant disorder associated with heterozygous mutations in RASA1. CM-AVM is with multiple CMs on the skin, sometimes in association with AVMs or fistulas (AVF). CMs in this syndrome usually present at birth, and are progressive, round to oval, pink or red, and with a pale halo.

## Genes
(CMAVM1) RASA1 (RAS p21 protein activator 1)
(CMAVM2) EPHB4 (EPH receptor B4)

## Pathways
MAPK signaling pathway (hsa04010)
IGSF CAM signaling (hsa04517)

## Networks
MAPK signaling (nt06526)
IgSF CAM signaling (nt06546)

## Classification
Human diseases in ICD-11 classification > 20 Developmental anomalies > Structural developmental anomalies primarily affecting one body system > Structural developmental anomalies of the circulatory system > LA90  Structural developmental anomalies of the peripheral vascular system
Pathway-based classification of diseases > Signal transduction > nt06526  MAPK signaling
Pathway-based classification of diseases > Cellular process > nt06546  IgSF CAM signaling

## Cross-references
ICD-11: LA90.3Y
MeSH: C564254
OMIM: 608354 618196

## References
Eerola I et al. Capillary malformation-arteriovenous malformation, a new clinical and genetic disorder caused by RASA1 mutations. Am J Hum Genet 73:1240-9 (2003) doi:10.1086/379793
Larralde M et al. Capillary malformation-arteriovenous malformation: a clinical review of 45 patients. Int J Dermatol 53:458-61 (2014) doi:10.1111/ijd.12040
Amyere M et al. Germline Loss-of-Function Mutations in EPHB4 Cause a Second Form of Capillary Malformation-Arteriovenous Malformation (CM-AVM2) Deregulating RAS-MAPK Signaling. Circulation 136:1037-1048 (2017) doi:10.1161/CIRCULATIONAHA.116.026886
